Organism: Homo sapiens

Regulation collected from pathway and interaction resources:
- AR (Androgen receptor) regulates transcription of [this gene product] [HTRIdb; PMID 20610535]
- EGR1 (Early growth response protein 1) regulates transcription of [this gene product] [ENCODE-proximal, JASPAR, PAZAR, DoRothEA confidence C; PMID 20690147]
- FOXP3 (Forkhead box protein P3) regulates transcription of [this gene product] [HTRIdb; PMID 20554955]

Intercellular roles and location: intracellular

Target: NAB1
Identifier: Q13506
Protein name: NGFI-A-binding protein 1